Organism: Lactiplantibacillus plantarum (strain ATCC BAA-793 / NCIMB 8826 / WCFS1) (Lactobacillus plantarum)

Regulator: Arginine repressor, gene argR2 (lp_1604), UniProt Q8VL04
  Location: Cytoplasm
  Function: Regulates arginine biosynthesis genes.

Sub-pathway: L-ornithine and N-acetyl-L-glutamate from L-glutamate and N(2)-acetyl-L-ornithine (cyclic)
Step 1 of 1: Arginine biosynthesis bifunctional protein ArgJ, gene argJ (lp_0529), UniProt O08319, EC 2.3.1.35, 2.3.1.1
  N(2)-acetyl-L-ornithine + L-glutamate = N-acetyl-L-glutamate + L-ornithine [RHEA:15349]
  L-glutamate + acetyl-CoA = N-acetyl-L-glutamate + CoA + H(+) [RHEA:24292]
  Location: Cytoplasm
  Evidence for the pathway: by sequence model

Sub-pathway: N(2)-acetyl-L-ornithine from L-glutamate
Step 1 of 4: Arginine biosynthesis bifunctional protein ArgJ, gene argJ (lp_0529), UniProt O08319, EC 2.3.1.35, 2.3.1.1
  N(2)-acetyl-L-ornithine + L-glutamate = N-acetyl-L-glutamate + L-ornithine [RHEA:15349]
  L-glutamate + acetyl-CoA = N-acetyl-L-glutamate + CoA + H(+) [RHEA:24292]
  Location: Cytoplasm
  Evidence for the pathway: by sequence model
Step 2 of 4: Acetylglutamate kinase, gene argB (lp_0530), UniProt O08320, EC 2.7.2.8
  N-acetyl-L-glutamate + ATP = N-acetyl-L-glutamyl 5-phosphate + ADP [RHEA:14629]
  Location: Cytoplasm
  Evidence for the pathway: by sequence model
Step 3 of 4: N-acetyl-gamma-glutamyl-phosphate reductase 1, gene argC1 (lp_0487), UniProt P59391, EC 1.2.1.38
  N-acetyl-L-glutamate 5-semialdehyde + phosphate + NADP(+) = N-acetyl-L-glutamyl 5-phosphate + NADPH + H(+) [RHEA:21588]
  Location: Cytoplasm
  Evidence for the pathway: by sequence model
Step 3 of 4: N-acetyl-gamma-glutamyl-phosphate reductase 2, gene argC2 (lp_0528), UniProt O08318, EC 1.2.1.38
  N-acetyl-L-glutamate 5-semialdehyde + phosphate + NADP(+) = N-acetyl-L-glutamyl 5-phosphate + NADPH + H(+) [RHEA:21588]
  Location: Cytoplasm
  Function: Catalyzes the NADPH-dependent reduction of N-acetyl-5-glutamyl phosphate to yield N-acetyl-L-glutamate 5-semialdehyde.
  Evidence for the pathway: by sequence model
Step 4 of 4: Acetylornithine aminotransferase, gene argD (lp_0531), UniProt O08321, EC 2.6.1.11
  N(2)-acetyl-L-ornithine + 2-oxoglutarate = N-acetyl-L-glutamate 5-semialdehyde + L-glutamate [RHEA:18049]
  Cofactors: pyridoxal 5'-phosphate
  Location: Cytoplasm
  Evidence for the pathway: by sequence model

Sub-pathway: carbamoyl phosphate from bicarbonate
Step 1 of 1: Carbamoyl phosphate synthase arginine-specific small chain, gene carA (lp_0527), UniProt O08317, EC 6.3.5.5
  hydrogencarbonate + L-glutamine + 2 ATP + H2O = carbamoyl phosphate + L-glutamate + 2 ADP + phosphate + 2 H(+) [RHEA:18633]
  L-glutamine + H2O = L-glutamate + NH4(+) [RHEA:15889]
  Evidence for the pathway: by sequence model
Step 1 of 1: Carbamoyl phosphate synthase arginine-specific large chain, gene carB1 (lp_0526), UniProt Q9RLS9, EC 6.3.4.16, 6.3.5.5
  hydrogencarbonate + L-glutamine + 2 ATP + H2O = carbamoyl phosphate + L-glutamate + 2 ADP + phosphate + 2 H(+) [RHEA:18633]
  hydrogencarbonate + NH4(+) + 2 ATP = carbamoyl phosphate + 2 ADP + phosphate + 2 H(+) [RHEA:18029]
  Cofactors: Mg(2+), Mn(2+)
  Evidence for the pathway: by sequence model
Step 1 of 1: Carbamoyl phosphate synthase pyrimidine-specific large chain, gene pyrAB (lp_2700), UniProt P77886, EC 6.3.4.16, 6.3.5.5
  hydrogencarbonate + L-glutamine + 2 ATP + H2O = carbamoyl phosphate + L-glutamate + 2 ADP + phosphate + 2 H(+) [RHEA:18633]
  hydrogencarbonate + NH4(+) + 2 ATP = carbamoyl phosphate + 2 ADP + phosphate + 2 H(+) [RHEA:18029]
  Cofactors: Mg(2+), Mn(2+)
  Function: Small subunit of the glutamine-dependent carbamoyl phosphate synthetase (CPSase). CPSase catalyzes the formation of carbamoyl phosphate from the ammonia moiety of glutamine, carbonate, and phosphate donated by ATP, constituting the first step of the biosynthetic pathway leading to pyrimidine nucleotides. The large subunit (synthetase) binds the substrates ammonia (free or transferred from glutamine from the small subunit), hydrogencarbonate and ATP and carries out an ATP-coupled ligase reaction, activating hydrogencarbonate by forming carboxy phosphate which reacts with ammonia to form carbamoyl phosphate.
  Evidence for the pathway: by sequence model

Sub-pathway: L-arginine from L-ornithine and carbamoyl phosphate
Step 1 of 3: Ornithine carbamoyltransferase, gene argF (lp_0532), UniProt O08322, EC 2.1.3.3
  carbamoyl phosphate + L-ornithine = L-citrulline + phosphate + H(+) [RHEA:19513]
  Location: Cytoplasm
Step 2 of 3: Argininosuccinate synthase, gene argG (lp_0775), UniProt P59603, EC 6.3.4.5
  L-citrulline + L-aspartate + ATP = 2-(N(omega)-L-arginino)succinate + AMP + diphosphate + H(+) [RHEA:10932]
  Location: Cytoplasm
  Evidence for the pathway: by sequence model
Step 3 of 3: Argininosuccinate lyase, gene argH (lp_0776), UniProt P59617, EC 4.3.2.1
  2-(N(omega)-L-arginino)succinate = fumarate + L-arginine [RHEA:24020]
  Location: Cytoplasm
  Evidence for the pathway: by sequence model

Pathway: L-arginine biosynthesis (amino-acid biosynthesis) in Lactiplantibacillus plantarum (strain ATCC BAA-793 / NCIMB 8826 / WCFS1) (Lactobacillus plantarum).
